Organism: Mus musculus

Ligands in cell-cell communication lists:
Adm (Pro-adrenomedullin): listed by CellChatDB v2; ADM signalling; secreted signaling; PMID 33462236
Calca (Calcitonin gene-related peptide 1): listed by CellChatDB v2; CALC signalling; secreted signaling; PMID 30741933, 18599553
Calcb (Calcitonin gene-related peptide 2): listed by CellChatDB v2; CALC signalling; secreted signaling; PMID 30741933, 18599553
Iapp (Islet amyloid polypeptide): listed by CellChatDB v2; IAPP signalling; secreted signaling; PMID 28149534

Receptor: Calcr+Ramp3